2-Acetamidofluorene (cpd01791) in ModelSEED biochemistry

formula C15H13NO, charge 0, mass 223.0; SMILES CC(=O)Nc1ccc2c(c1)Cc1ccccc1-2; InChIKey CZIHNRWJTSTCEX-UHFFFAOYSA-N

Synonyms: 2-(Acetylamino)fluorene; 2-(acetylamino)fluorene; 2-AAF; 2-ACETYLAMINOFLUORENE-3-YL; 2-Acetaminofluorene; 2-Acetoaminofluorene; 2-Acetylaminofluorene; 2-FAA

KEGG C02778; MetaCyc 2-ACETAMIDOFLUORENE; ChEBI 17356

Formed in:
- NADH + H+ + N-Hydroxy-2-acetamidofluorene => H2O + NAD + 2-Acetamidofluorene (rxn02839, EC 1.7.1.12)
- NADPH + H+ + N-Hydroxy-2-acetamidofluorene => H2O + NADP + 2-Acetamidofluorene (rxn02840, EC 1.7.1.12)
Consumed in:
- H2O + 2-Acetamidofluorene + NAD-P-OR-NOP <=> H+ + N-Hydroxy-2-acetamidofluorene + NADH-P-OR-NOP (rxn17261, EC 1.7.1.12)
- H2O + 2-Acetamidofluorene + NAD-P-OR-NOP <=> H+ + NADH-P-OR-NOP (rxn44127, EC 1.7.1.12)